Cofactor and Prosthetic Group Biosynthesis in Escherichia coli 042 (part 1 of 2)
Subsystem of iEC042_1314, a genome-scale metabolic model of Escherichia coli 042. It holds 227 reactions and 179 genes.

1. 4-amino-4-deoxychorismate synthase, EC 2.6.1.85
   Chorismate + L-Glutamine => 4-amino-4-deoxychorismate + L-Glutamate  (cytosol)
   Genes: pabA [EC042_3623] and pabB [EC042_1977]

2. 4-aminobenzoate synthase, EC 4.1.3.38
   4-amino-4-deoxychorismate => 4-Aminobenzoate + H+ + Pyruvate  (cytosol)
   Genes: pabC [EC042_1166]

3. Dihydropteroate synthase, EC 2.5.1.15
   4-Aminobenzoate + 6-hydroxymethyl-dihydropterin pyrophosphate => Dihydropteroate + Diphosphate  (cytosol)
   Genes: folP [EC042_3468]

4. Dihydrofolate synthase, EC 6.3.2.12, 6.3.2.17
   ATP + Dihydropteroate + L-Glutamate => ADP + 7,8-Dihydrofolate + H+ + Phosphate  (cytosol)
   Genes: folC [EC042_2556]

5. Dihydrofolate reductase, EC 1.5.1.3
   7,8-Dihydrofolate + H+ + NADPH <=> NADP+ + 5,6,7,8-Tetrahydrofolate  (cytosol)
   Genes: EC042_1774 or folA [EC042_0050]

6. 1-deoxy-D-xylulose 5-phosphate synthase, EC 2.2.1.7
   Glyceraldehyde 3-phosphate + H+ + Pyruvate => CO2 + 1-deoxy-D-xylulose 5-phosphate  (cytosol)
   Genes: dxs [EC042_0458]

7. 1-deoxy-D-xylulose reductoisomerase, EC 1.1.1.267
   1-deoxy-D-xylulose 5-phosphate + H+ + NADPH => 2-C-methyl-D-erythritol 4-phosphate + NADP+  (cytosol)
   Genes: dxr [EC042_0171]

8. 2-C-methyl-D-erythritol 4-phosphate cytidylyltransferase, EC 2.7.7.60
   2-C-methyl-D-erythritol 4-phosphate + CTP + H+ => 4-(cytidine 5'-diphospho)-2-C-methyl-D-erythritol + Diphosphate  (cytosol)
   Genes: ispD [EC042_2941]

9. 4-(cytidine 5'-diphospho)-2-C-methyl-D-erythritol kinase, EC 2.7.1.148
   4-(cytidine 5'-diphospho)-2-C-methyl-D-erythritol + ATP => 2-phospho-4-(cytidine 5'-diphospho)-2-C-methyl-D-erythritol + ADP + H+  (cytosol)
   Genes: ispE [EC042_1265]

10. 2-C-methyl-D-erythritol 2,4-cyclodiphosphate synthase, EC 4.6.1.12
   2-phospho-4-(cytidine 5'-diphospho)-2-C-methyl-D-erythritol => 2-C-methyl-D-erythritol 2,4-cyclodiphosphate + CMP  (cytosol)
   Genes: ispF [EC042_2940]

11. 2C-methyl-D-erythritol 2,4 cyclodiphosphate dehydratase
   2-C-methyl-D-erythritol 2,4-cyclodiphosphate + 2 Flavodoxin reduced + H+ => 2 Flavodoxin semi oxidized + 1-hydroxy-2-methyl-2-(E)-butenyl 4-diphosphate + H2O  (cytosol)
   Genes: (fldB [EC042_3106] and ispG [EC042_2719]) or (fldA [EC042_0712] and ispG [EC042_2719])

12. 1-hydroxy-2-methyl-2-(E)-butenyl 4-diphosphate reductase (dmpp), EC 1.17.1.2
   1-hydroxy-2-methyl-2-(E)-butenyl 4-diphosphate + H+ + NADH => Dimethylallyl diphosphate + H2O + NAD+  (cytosol)
   Genes: ispH [EC042_0031]

13. Dimethylallyltranstransferase, EC 2.5.1.1
   Dimethylallyl diphosphate + Isopentenyl diphosphate => Geranyl diphosphate + Diphosphate  (cytosol)
   Genes: ispA [EC042_0459]

14. Geranyltranstransferase, EC 2.5.1.10
   Geranyl diphosphate + Isopentenyl diphosphate => Farnesyl diphosphate + Diphosphate  (cytosol)
   Genes: ispA [EC042_0459]

15. Heme O synthase, EC 2.5.1.-
   Farnesyl diphosphate + H2O + Protoheme => Heme O + Diphosphate  (cytosol)
   Genes: cyoE [EC042_0466]

16. Octaprenyl pyrophosphate synthase, EC 2.5.1.90
   Farnesyl diphosphate + 5 Isopentenyl diphosphate => All-trans-Octaprenyl diphosphate + 5 Diphosphate  (cytosol)
   Genes: ispB [EC042_3477]

17. 1,4-dihydroxy-2-naphthoate octaprenyltransferase, EC 2.5.1.74
   1,4-Dihydroxy-2-naphthoate + H+ + All-trans-Octaprenyl diphosphate => 2-Demethylmenaquinol 8 + CO2 + Diphosphate  (cytosol)
   Genes: menA [EC042_4304]

18. S-adenosylmethione:2-demthylmenaquinole methyltransferase (menaquinone 8), EC 2.1.1.163
   2-Demethylmenaquinol 8 + S-Adenosyl-L-methionine => S-Adenosyl-L-homocysteine + H+ + Menaquinol 8  (cytosol)
   Genes: ubiE [EC042_4213]

19. Hydroxybenzoate octaprenyltransferase, EC 2.5.1.39
   4-Hydroxybenzoate + All-trans-Octaprenyl diphosphate => 3-Octaprenyl-4-hydroxybenzoate + Diphosphate  (cytosol)
   Genes: ubiA [EC042_4409]

20. Octaprenyl-hydroxybenzoate decarboxylase, EC 4.1.1.98
   3-Octaprenyl-4-hydroxybenzoate + H+ => 2-Octaprenylphenol + CO2  (cytosol)
   Genes: ubiD [EC042_4221] and ubiX [EC042_2552]

21. 2-Octaprenylphenol hydroxylase
   2-Octaprenylphenol + 0.5 O2 => 2-Octaprenyl-6-hydroxyphenol  (cytosol)
   Genes: ubiB [EC042_4215]

22. 2-octaprenyl-6-hydroxyphenol methylase, EC 2.1.1.222
   2-Octaprenyl-6-hydroxyphenol + S-Adenosyl-L-methionine => 2-Octaprenyl-6-methoxyphenol + S-Adenosyl-L-homocysteine + H+  (cytosol)
   Genes: ubiG [EC042_2472]

23. 2-octaprenyl-6-methoxyphenol hydroxylase
   2-Octaprenyl-6-methoxyphenol + 0.5 O2 => 2-Octaprenyl-6-methoxy-1,4-benzoquinol  (cytosol)
   Genes: ubiH [EC042_3118]

24. 2-Octaprenyl-6-methoxy-benzoquinol methylase, EC 2.1.1.201
   2-Octaprenyl-6-methoxy-1,4-benzoquinol + S-Adenosyl-L-methionine => 2-Octaprenyl-3-methyl-6-methoxy- 1,4-benzoquinol + S-Adenosyl-L-homocysteine + H+  (cytosol)
   Genes: ubiE [EC042_4213]

25. 2-Octaprenyl-3-methyl-6-methoxy-1,4-benzoquinol hydroxylase
   2-Octaprenyl-3-methyl-6-methoxy- 1,4-benzoquinol + 0.5 O2 => 2-Octaprenyl-3-methyl-5-hydroxy-6-methoxy-1,4-benzoquinol  (cytosol)
   Genes: ubiF [EC042_0697]

26. 3-Dimethylubiquinonol 3-methyltransferase, EC 2.1.1.64
   2-Octaprenyl-3-methyl-5-hydroxy-6-methoxy-1,4-benzoquinol + S-Adenosyl-L-methionine => S-Adenosyl-L-homocysteine + H+ + Ubiquinol-8  (cytosol)
   Genes: ubiG [EC042_2472]

27. 2-Octaprenyl-3-methyl-6-methoxy-1,4-benzoquinol hydroxylase (anaerobic)
   2-Octaprenyl-3-methyl-6-methoxy- 1,4-benzoquinol + 2 ATP + 3 H2O + NAD+ => 2-Octaprenyl-3-methyl-5-hydroxy-6-methoxy-1,4-benzoquinol + 2 ADP + 3 H+ + NADH + 2 Phosphate  (cytosol)

28. 2-octaprenyl-6-methoxyphenol hydroxylase (anaerobic)
   2-Octaprenyl-6-methoxyphenol + 2 ATP + 3 H2O + NAD+ => 2-Octaprenyl-6-methoxy-1,4-benzoquinol + 2 ADP + 3 H+ + NADH + 2 Phosphate  (cytosol)

29. 2-Octaprenylphenol hydroxylase (anaerobic)
   2-Octaprenylphenol + 2 ATP + 3 H2O + NAD+ => 2-Octaprenyl-6-hydroxyphenol + 2 ADP + 3 H+ + NADH + 2 Phosphate  (cytosol)

30. Undecaprenyl diphosphate synthase, EC 2.5.1.31
   Farnesyl diphosphate + 8 Isopentenyl diphosphate => 8 Diphosphate + Undecaprenyl diphosphate  (cytosol)
   Genes: uppS [EC042_0172]

31. Isopentenyl-diphosphate D-isomerase, EC 5.3.3.2
   Isopentenyl diphosphate <=> Dimethylallyl diphosphate  (cytosol)
   Genes: idi [EC042_3100]

32. 1-hydroxy-2-methyl-2-(E)-butenyl 4-diphosphate reductase (ipdp), EC 1.17.1.2
   1-hydroxy-2-methyl-2-(E)-butenyl 4-diphosphate + H+ + NADH => H2O + Isopentenyl diphosphate + NAD+  (cytosol)
   Genes: ispH [EC042_0031]

33. 2C-methyl-D-erythritol 2,4 cyclodiphosphate dehydratase
   2-C-methyl-D-erythritol 2,4-cyclodiphosphate + NADH => 1-hydroxy-2-methyl-2-(E)-butenyl 4-diphosphate + H2O + NAD+  (cytosol)
   Genes: ispG [EC042_2719]

34. Pyridoxine 5'-phosphate synthase
   1-deoxy-D-xylulose 5-phosphate + NAD+ + O-Phospho-4-hydroxy-L-threonine => CO2 + 2 H2O + H+ + NADH + Pyridoxine 5'-phosphate + Phosphate  (cytosol)
   Genes: pdxA [EC042_0056] and pdxJ [EC042_2768]

35. Pyridoxine 5'-phosphate oxidase, EC 1.4.3.5
   O2 + Pyridoxine 5'-phosphate => Hydrogen peroxide + Pyridoxal 5'-phosphate  (cytosol)
   Genes: pdxH [EC042_1807]

36. D-alanine transaminase
   D-Alanine + Pyridoxal 5'-phosphate => Pyridoxamine 5'-phosphate + Pyruvate  (cytosol)
   Genes: glyA [EC042_2755] or ltaE [EC042_0962]

37. Hypothetical enyme, EC 3.1.3.74
   H2O + Pyridoxamine 5'-phosphate => Phosphate + Pyridoxamine  (cytosol)

38. Pyridoxamine kinase, EC 2.7.1.35
   ATP + Pyridoxamine => ADP + H+ + Pyridoxamine 5'-phosphate  (cytosol)
   Genes: pdxK [EC042_2627]

39. Pyridoxamine 5'-phosphate oxidase, EC 1.4.3.5
   H2O + O2 + Pyridoxamine 5'-phosphate => Hydrogen peroxide + Ammonium + Pyridoxal 5'-phosphate  (cytosol)
   Genes: pdxH [EC042_1807]

40. Alanine transaminase
   L-Alanine + Pyridoxal 5'-phosphate => Pyridoxamine 5'-phosphate + Pyruvate  (cytosol)
   Genes: ltaE [EC042_0962] or glyA [EC042_2755]

41. Pyridoxal 5-phosphate phosphatase, EC 3.1.3.74
   H2O + Pyridoxal 5'-phosphate => Phosphate + Pyridoxal  (cytosol)
   Genes: cof [EC042_0484] or EC042_4206 or EC042_0785

42. Pyridoxal kinase, EC 2.7.1.35
   ATP + Pyridoxal => ADP + H+ + Pyridoxal 5'-phosphate  (cytosol)
   Genes: pdxY [EC042_1805] or pdxK [EC042_2627]

43. Pyridoxine 5-phosphate phosphatase, EC 3.1.3.74
   H2O + Pyridoxine 5'-phosphate => Phosphate + Pyridoxine  (cytosol)
   Genes: EC042_0785

44. Pyridoxine kinase, EC 2.7.1.35
   ATP + Pyridoxine => ADP + H+ + Pyridoxine 5'-phosphate  (cytosol)
   Genes: pdxK [EC042_2627]

45. Pyridoxine 5'-phosphate oxidase (anaerboic
   NAD+ + Pyridoxine 5'-phosphate => H+ + NADH + Pyridoxal 5'-phosphate  (cytosol)

46. Thiazole phosphate synthesis
   ATP + Dehydroglycine + 1-deoxy-D-xylulose 5-phosphate + H+ + IscS with bound sulfur + NADPH => 4-Methyl-5-(2-phosphoethyl)-thiazole + AMP + CO2 + 2 H2O + IscS sulfur acceptor protein + NADP+ + Diphosphate  (cytosol)
   Genes: iscS [EC042_2734] and thiF [EC042_4359] and thiH [EC042_4357] and EC042_0461 and thiS

47. Thiamine-phosphate diphosphorylase, EC 2.5.1.3
   2-Methyl-4-amino-5-hydroxymethylpyrimidine diphosphate + 4-Methyl-5-(2-phosphoethyl)-thiazole + H+ => Diphosphate + Thiamin monophosphate  (cytosol)
   Genes: thiE [EC042_4360]

48. Thiamine-phosphate kinase, EC 2.7.4.16
   ATP + Thiamin monophosphate => ADP + Thiamine diphosphate  (cytosol)
   Genes: thiL [EC042_0452]

49. Thiamin pyrophosphatase, EC 3.6.1.-, 3.6.1.15
   H2O + Thiamine diphosphate => H+ + Phosphate + Thiamin monophosphate  (cytosol)
   Genes: EC042_1205

50. ThDP adenylyl transferase, EC 2.7.7
   ADP + H+ + Thiamine diphosphate => Adenosine thiamine triphosphate + Phosphate  (cytosol)

51. ISC Cysteine desulfuration
   L-Cysteine + IscS sulfur acceptor protein => L-Alanine + IscS with bound sulfur  (cytosol)
   Genes: iscS [EC042_2734]

52. 8-amino-7-oxononanoate synthase, EC 2.3.1.47
   L-Alanine + Pimeloyl-[acyl-carrier protein] => 8-Amino-7-oxononanoate + Acyl carrier protein + CO2  (cytosol)
   Genes: bioF [EC042_0859]

53. Adenosylmethionine-8-amino-7-oxononanoate transaminase, EC 2.6.1.62
   8-Amino-7-oxononanoate + S-Adenosyl-L-methionine <=> S-Adenosyl-4-methylthio-2-oxobutanoate + 7,8-Diaminononanoate  (cytosol)
   Genes: bioA [EC042_0857]

54. Dethiobiotin synthase, EC 6.3.3.3
   ATP + CO2 + 7,8-Diaminononanoate => ADP + Dethiobiotin + 3 H+ + Phosphate  (cytosol)
   Genes: bioD [EC042_0861]

55. Biotin synthase
   [2Fe-2S] iron-sulfur cluster + S-Adenosyl-L-methionine + Dethiobiotin => [2Fe-1S] desulfurated iron-sulfur cluster + Biotin + 5'-Deoxyadenosine + H+ + L-Methionine  (cytosol)
   Genes: bioB [EC042_0858]

56. ISC [2Fe-2S] regeneration
   [2Fe-1S] desulfurated iron-sulfur cluster + IscS with bound sulfur + IscU scaffold protein => 4 H+ + IscS sulfur acceptor protein + IscU with bound [2Fe-2S] cluster  (cytosol)
   Genes: iscS [EC042_2734] and nifU [EC042_2733]

57. ISC [2Fe-2S] Synthesis II
   FADH2 + 2 Fe2+ + 2 IscS with bound sulfur + IscU with bound [2Fe-2S] cluster => FAD + 6 H+ + 2 IscS sulfur acceptor protein + IscU with two bound [2Fe-2S] clusters  (cytosol)
   Genes: cyaY [EC042_4182] and iscS [EC042_2734] and nifU [EC042_2733]

58. ISC [4Fe-4S] Reduction
   FADH2 + 2 H+ + IscU with two bound [2Fe-2S] clusters => FAD + IscU with bound [4Fe-4S] cluster  (cytosol)
   Genes: nifU [EC042_2733]

59. ISC [4Fe-4S] Transfer
   4 H+ + IscU with bound [4Fe-4S] cluster => [4Fe-4S] iron-sulfur cluster + IscU scaffold protein  (cytosol)
   Genes: iscA [EC042_2732] and nifU [EC042_2733]

60. Iron-sulfur cluster damage (peroxide, spontaneous)
   2 [4Fe-4S] iron-sulfur cluster + Hydrogen peroxide + 2 H+ => 2 [3Fe-4S] damaged iron-sulfur cluster + 2 Iron (Fe3+) + 2 H2O  (cytosol)
   Genes: none (spontaneous)

61. Iron-sulfur cluster repair
   [3Fe-4S] damaged iron-sulfur cluster + Fe2+ => [4Fe-4S] iron-sulfur cluster  (cytosol)
   Genes: ytfE [EC042_4690]

62. Iron-sulfur cluster damage (nitrous oxide, spontaneous)
   2 [4Fe-4S] iron-sulfur cluster + 2 H+ + 2 Nitric oxide => 2 [3Fe-4S] damaged iron-sulfur cluster + 2 Iron (Fe3+) + H2O + Nitrous oxide  (cytosol)
   Genes: none (spontaneous)

63. Fe(III) reduction
   FADH2 + 2 Iron (Fe3+) => FAD + 2 Fe2+ + 2 H+  (cytosol)
   Genes: fre [EC042_4222]

64. Ferrochelatase, EC 4.99.1.1
   Fe2+ + Protoporphyrin => 2 H+ + Protoheme  (cytosol)
   Genes: hemH [EC042_0513]

65. ISC [2Fe-2S] Synthesis
   FADH2 + 2 Fe2+ + 2 IscS with bound sulfur + IscU scaffold protein => FAD + 6 H+ + 2 IscS sulfur acceptor protein + IscU with bound [2Fe-2S] cluster  (cytosol)
   Genes: cyaY [EC042_4182] and iscS [EC042_2734] and nifU [EC042_2733]

66. ISC [2Fe-2S] Transfer
   4 H+ + IscU with bound [2Fe-2S] cluster => [2Fe-2S] iron-sulfur cluster + IscU scaffold protein  (cytosol)
   Genes: iscA [EC042_2732] and nifU [EC042_2733]

67. SUF [2Fe-2S] Synthesis
   ATP + FADH2 + 2 Fe2+ + H2O + SufBCD scaffold complex + 2 SufSE with bound sulfur => ADP + FAD + 7 H+ + Phosphate + SufBCD with bound [2Fe-2S] cluster + 2 SufSE sulfur acceptor complex  (cytosol)
   Genes: cyaY [EC042_4182] and sufB [EC042_1850] and sufC [EC042_1849] and sufD [EC042_1848] and sufE [EC042_1846] and sufS [EC042_1847]

68. SUF [2Fe-2S] Synthesis II
   ATP + FADH2 + 2 Fe2+ + H2O + SufBCD with bound [2Fe-2S] cluster + 2 SufSE with bound sulfur => ADP + FAD + 7 H+ + Phosphate + SufBCD with two bound [2Fe-2S] clusters + 2 SufSE sulfur acceptor complex  (cytosol)
   Genes: cyaY [EC042_4182] and sufB [EC042_1850] and sufC [EC042_1849] and sufD [EC042_1848] and sufE [EC042_1846] and sufS [EC042_1847]

69. SUF [4Fe-4S] Reduction
   FADH2 + 2 H+ + SufBCD with two bound [2Fe-2S] clusters => FAD + SufBCD with bound [4Fe-4S] cluster  (cytosol)
   Genes: sufB [EC042_1850] and sufC [EC042_1849] and sufD [EC042_1848]

70. SUF [4Fe-4S] Transfer
   4 H+ + SufBCD with bound [4Fe-4S] cluster => [4Fe-4S] iron-sulfur cluster + SufBCD scaffold complex  (cytosol)
   Genes: sufA [EC042_1851] and sufB [EC042_1850] and sufC [EC042_1849] and sufD [EC042_1848]

71. Lipoate synthase
   [4Fe-4S] iron-sulfur cluster + 2 S-Adenosyl-L-methionine + H+ + NAD+ + Octanoate (protein bound) => [2Fe-2S] iron-sulfur cluster + 2 5'-Deoxyadenosine + 2 Fe2+ + Lipoate (protein bound) + 2 L-Methionine + NADH  (cytosol)
   Genes: lipA [EC042_0663]

72. 5'-deoxyadenosine nuclosidase
   5'-Deoxyadenosine + H2O => 5'-deoxyribose + Adenine  (cytosol)
   Genes: mtn [EC042_0159]

73. Sirohydrochlorin ferrochelatase, EC 4.99.1.4
   Fe2+ + Sirohydrochlorin => 3 H+ + Siroheme  (cytosol)
   Genes: cysG [EC042_3630]

74. SUF [2Fe-2S] regeneration
   [2Fe-1S] desulfurated iron-sulfur cluster + ATP + H2O + SufBCD scaffold complex + SufSE with bound sulfur => ADP + 5 H+ + Phosphate + SufBCD with bound [2Fe-2S] cluster + SufSE sulfur acceptor complex  (cytosol)
   Genes: sufB [EC042_1850] and sufC [EC042_1849] and sufD [EC042_1848] and sufE [EC042_1846] and sufS [EC042_1847]

75. SUF [2Fe-2S] Transfer
   4 H+ + SufBCD with bound [2Fe-2S] cluster => [2Fe-2S] iron-sulfur cluster + SufBCD scaffold complex  (cytosol)
   Genes: sufA [EC042_1851] and sufB [EC042_1850] and sufC [EC042_1849] and sufD [EC042_1848]

76. SUF Cysteine desulfuration
   L-Cysteine + SufSE sulfur acceptor complex => L-Alanine + SufSE with bound sulfur  (cytosol)
   Genes: sufE [EC042_1846] and sufS [EC042_1847]

77. MoaD sulfuration (nadh, assumed)
   IscS with bound sulfur + MoaD Protein with bound AMP + NADH => AMP + IscS sulfur acceptor protein + MoaD Protein with thiocarboxylate + NAD+  (cytosol)
   Genes: iscS [EC042_2734] and moaD [EC042_0868]

78. Molybdopterin synthase
   Cyclic pyranopterin monophosphate + Copper + 2 MoaD Protein with thiocarboxylate => 5 H+ + 2 MoaD Protein with carboxylate + Molybdopterin  (cytosol)
   Genes: moaD [EC042_0868] and moaE [EC042_0869]

79. Molybdopterin synthase sulfurylase
   ATP + H+ + MoaD Protein with carboxylate => MoaD Protein with bound AMP + Diphosphate  (cytosol)
   Genes: moeB [EC042_0915]

80. Molybdopterin adenylyltransferase, EC 2.7.7.75
   ATP + H+ + Molybdopterin => Adenylated molybdopterin + Diphosphate  (cytosol)
   Genes: mog [EC042_0010]

81. Bis-molybdenum cofactor synthase
   Molybdenum cofactor + Adenylated molybdopterin => AMP + Bis-molybdenum cofactor + Copper  (cytosol)
   Genes: moeA [EC042_0916]

82. Bis-molybdopterin guanine dinucleotide synthase (single GDP)
   Bis-molybdenum cofactor + GTP + H+ => Bis-molybdopterin mono-guanine dinucleotide + Diphosphate  (cytosol)
   Genes: mobA [EC042_4230] or (mobA [EC042_4230] and mobB [EC042_4229])

83. Bis-molybdopterin guanine dinucleotide synthase
   Bis-molybdopterin mono-guanine dinucleotide + GTP + H+ => Bis-molybdopterin guanine dinucleotide + Diphosphate  (cytosol)
   Genes: mobA [EC042_4230] or (mobA [EC042_4230] and mobB [EC042_4229])

84. Tungsten bispterin cofactor synthase
   Adenylated molybdopterin + Tungsten binding cofactor => AMP + Tungsten bispterin cofactor + Copper  (cytosol)
   Genes: moeA [EC042_0916]

85. Tungsten bispterin guanine dinucleotide synthase (single GDP)
   Tungsten bispterin cofactor + GTP + H+ => Tungsten bispterin cofactor mono-guanine dinucleotide + Diphosphate  (cytosol)
   Genes: mobA [EC042_4230] or (mobA [EC042_4230] and mobB [EC042_4229])

86. Tungsten bispterin guanine dinucleotide synthase
   Tungsten bispterin cofactor mono-guanine dinucleotide + GTP + H+ => Tungsten bispterin cofactor guanine dinucleotide + Diphosphate  (cytosol)
   Genes: mobA [EC042_4230] or (mobA [EC042_4230] and mobB [EC042_4229])

87. Molybdenum cofactor synthase
   2 H+ + Molybdate + Adenylated molybdopterin => AMP + Copper + H2O + Molybdenum cofactor  (cytosol)
   Genes: moeA [EC042_0916]

88. Molybdopterin cytidine dinucleotide synthase
   CTP + H+ + Molybdenum cofactor => Molybdopterin cytosine dinucleotide + Diphosphate  (cytosol)
   Genes: EC042_3088

89. Molybdopterin guanine dinucleotide synthase
   GTP + H+ + Molybdenum cofactor => Molybdopterin guanine dinucleotide + Diphosphate  (cytosol)
   Genes: mobA [EC042_4230] or (mobA [EC042_4230] and mobB [EC042_4229])

90. Tungsten pterin cofactor synthase
   2 H+ + Adenylated molybdopterin + Tungstate => AMP + Copper + H2O + Tungsten binding cofactor  (cytosol)
   Genes: moeA [EC042_0916]

91. Thiazole phosphate synthesis
   ATP + L-Cysteine + 1-deoxy-D-xylulose 5-phosphate + L-Tyrosine => 4-Hydroxy-benzyl alcohol + 4-Methyl-5-(2-phosphoethyl)-thiazole + L-Alanine + AMP + CO2 + H2O + H+ + Diphosphate  (cytosol)
   Genes: iscS [EC042_2734] and thiF [EC042_4359] and (thiH [EC042_4357] and thiG [EC042_4358]) and EC042_0461 and thiS

92. Gamma-glutamylcysteine synthetase, EC 6.3.2.2
   ATP + L-Cysteine + L-Glutamate => ADP + Gamma-L-Glutamyl-L-cysteine + H+ + Phosphate  (cytosol)
   Genes: gshA [EC042_2885]

93. Glutathione synthetase, EC 6.3.2.3
   ATP + Gamma-L-Glutamyl-L-cysteine + Glycine => ADP + Reduced glutathione + H+ + Phosphate  (cytosol)
   Genes: gshB [EC042_3154]

94. Formaldehyde glutathione ligase (spontaneous), EC 4.4.1.22
   Formaldehyde + Reduced glutathione <=> Hydroxymethylglutathione  (cytosol)
   Genes: none (spontaneous)

95. Formaldehyde dehydrogenase, EC 1.1.1.284
   Hydroxymethylglutathione + NAD+ <=> S-Formylglutathione + H+ + NADH  (cytosol)
   Genes: adhC [EC042_0393]

96. S-Formylglutathione hydralase, EC 3.1.2.12
   S-Formylglutathione + H2O => Formate + Reduced glutathione + H+  (cytosol)
   Genes: EC042_2387 or EC042_0392

97. Glutathione oxidoreductase, EC 1.8.1.7
   Oxidized glutathione + H+ + NADPH <=> 2 Reduced glutathione + NADP+  (cytosol)
   Genes: gor [EC042_3783]

98. Glutamyl-tRNA synthetase, EC 6.1.1.17, 6.1.1.24
   ATP + L-Glutamate + TRNA (Glu) => AMP + L-Glutamyl-tRNA(Glu) + Diphosphate  (cytosol)
   Genes: gltX [EC042_2616]

99. Glutamyl-tRNA reductase, EC 1.2.1.70
   L-Glutamyl-tRNA(Glu) + H+ + NADPH => L-Glutamate 1-semialdehyde + NADP+ + TRNA (Glu)  (cytosol)
   Genes: hemA [EC042_1267]

100. Glutamate-1-semialdehyde aminotransferase, EC 5.4.3.8
   L-Glutamate 1-semialdehyde <=> 5-Amino-4-oxopentanoate  (cytosol)
   Genes: hemL [EC042_0154]

101. Porphobilinogen synthase, EC 4.2.1.24
   2 5-Amino-4-oxopentanoate => 2 H2O + H+ + Porphobilinogen  (cytosol)
   Genes: hemB [EC042_0403]

102. Hydroxymethylbilane synthase, EC 2.5.1.61, 4.3.1.8
   H2O + 4 Porphobilinogen => Hydroxymethylbilane + 4 Ammonium  (cytosol)
   Genes: hemC [EC042_4180]

103. Uroporphyrinogen-III synthase, EC 4.2.1.75
   Hydroxymethylbilane => H2O + Uroporphyrinogen III  (cytosol)
   Genes: hemD [EC042_4179]

104. Uroporphyrinogen methyltransferase, EC 2.1.1.107
   2 S-Adenosyl-L-methionine + Uroporphyrinogen III => 2 S-Adenosyl-L-homocysteine + Dihydrosirohydrochlorin + H+  (cytosol)
   Genes: hemX [EC042_4178] or cysG [EC042_3630]

105. Sirohydrochlorin dehydrogenase (NAD), EC 1.3.1.76
   Dihydrosirohydrochlorin + NAD+ => H+ + NADH + Sirohydrochlorin  (cytosol)
   Genes: cysG [EC042_3630]

106. Sirohydrochlorin cobaltochelatase, EC 4.99.1.3
   Co2+ + Dihydrosirohydrochlorin => Cobalt-precorrin-2 + 2 H+  (cytosol)
   Genes: cysG [EC042_3630]

107. Uroporphyrinogen decarboxylase (uroporphyrinogen III), EC 4.1.1.37
   4 H+ + Uroporphyrinogen III => 4 CO2 + Coproporphyrinogen III  (cytosol)
   Genes: hemE [EC042_4364]